A drug

## Properties
* Formula: C30H48O3
* Exact mass: 456.3603
* Mol weight: 456.70

## Efficacy
* Osteoporosis agent, Replenisher (androgen), Androgen receptor agonist

## Diseases
* Hypogonadotropic hypogonadism
* Cryptorchidism
* Male hypogonadism

## Targets
* NR3C4 (AR)

## Pathways of the targets
* Oocyte meiosis (hsa04114)

## Class
* Hormonal agent
* DG01590  Androgen receptor agonist
* DG02006  Testosterone

This drug is Testosterone undecanoate (USAN).
KEGG drug D06087
Also called: Andriol (TN); Aveed (TN); Tlando (TN)

## Classification
* Anatomical Therapeutic Chemical (ATC) classification > G GENITO URINARY SYSTEM AND SEX HORMONES > G03 SEX HORMONES AND MODULATORS OF THE GENITAL SYSTEM > G03B ANDROGENS > G03BA 3-oxoandrosten (4) derivatives > G03BA03 Testosterone
* USP drug classification > Hormonal Agents, Stimulant/Replacement/Modifying (Sex Hormones/Modifiers) > Androgens > Testosterone
* Drug groups > Hormonal agent > DG01590  Androgen receptor agonist > DG00460  Testosterone
* Drug groups > Hormonal agent > DG02006  Testosterone > DG00460  Testosterone
* Target-based classification of drugs > Nuclear receptors > Estrogen like receptors > 3-Ketosteroid receptor > NR3C4 (AR)

## Comment
* ATC code: G03BA03
* Chemical structure group: DG00460
* Product (DG00460): D00075<US> D00957<US> D00958<JP/US> D06087<US>

## Cross-references
* CAS: 5949-44-0
* PubChem: 47207745
* LigandBox: D06087
* NIKKAJI: J61.334G
